argininosuccinate synthase
Rhea reaction RHEA:10932 (part 1 of 3)

Enzyme classification: EC 6.3.4.5, argininosuccinate synthase
Equation: L-citrulline + L-aspartate + ATP = 2-(N(omega)-L-arginino)succinate + AMP + diphosphate + H(+)
Left side:
- L-citrulline [L-citrulline zwitterion]: CHEBI:57743; formula C6H13N3O3, charge 0; SMILES NC(=O)NCCC[C@H]([NH3+])C(=O)[O-]
- L-aspartate [L-aspartate(1−)]: CHEBI:29991; formula C4H6NO4, charge -1; SMILES [NH3+][C@@H](CC(=O)[O-])C(=O)[O-]
- ATP [ATP(4−)]: CHEBI:30616; formula C10H12N5O13P3, charge -4; SMILES Nc1ncnc2c1ncn2[C@@H]1O[C@H](COP(=O)([O-])OP(=O)([O-])OP(=O)([O-])[O-])[C@@H](O)[C@H]1O
Right side:
- 2-(N(omega)-L-arginino)succinate [(Nω-L-arginino)succinate(1−)]: CHEBI:57472; formula C10H17N4O6, charge -1; SMILES [NH2+]=C(NCCC[C@H]([NH3+])C(=O)[O-])NC(CC(=O)[O-])C(=O)[O-]
- AMP [adenosine 5'-monophosphate(2−)]: CHEBI:456215; formula C10H12N5O7P, charge -2; SMILES Nc1ncnc2c1ncn2[C@@H]1O[C@H](COP(=O)([O-])[O-])[C@@H](O)[C@H]1O
- diphosphate [diphosphate(3−)]: CHEBI:33019; formula HO7P2, charge -3; SMILES O=P([O-])([O-])OP(=O)([O-])O
- H(+) [hydron]: CHEBI:15378; formula H, charge 1; SMILES [H+]
Reaction SMILES (left to right): NC(=O)NCCC[C@H]([NH3+])C(=O)[O-].[NH3+][C@@H](CC(=O)[O-])C(=O)[O-].NC1=NC=NC2=C1N=CN2[C@@H]1O[C@H](COP(=O)([O-])OP(=O)([O-])OP(=O)([O-])[O-])[C@@H](O)[C@H]1O>>[NH2+]=C(NCCC[C@H]([NH3+])C(=O)[O-])NC(CC(=O)[O-])C(=O)[O-].NC1=NC=NC2=C1N=CN2[C@@H]1O[C@H](COP(=O)([O-])[O-])[C@@H](O)[C@H]1O.O=P([O-])([O-])OP(=O)([O-])O.[H+]
Status: approved, chemically balanced.
Gene Ontology function: GO:0004055 argininosuccinate synthase activity
Cross-references: EcoCyc ARGSUCCINSYN-RXN; MetaCyc ARGSUCCINSYN-RXN; M-CSA M0316; Reactome R-HSA-70577.6; KEGG R01954

Enzymes curated in Swiss-Prot (607 proteins, 606 organisms):
- Homo sapiens (Human): ASS1, Argininosuccinate synthase (P00966; experimental; PMID:18473344, PMID:27287393, PMID:8792870)
- Rattus norvegicus (Rat): Ass1, Argininosuccinate synthase (P09034; experimental; PMID:19491403)
- Saccharomyces cerevisiae (strain ATCC 204508 / S288c) (Baker's yeast): ARG1, Argininosuccinate synthase (P22768; physiological direction left-to-right; experimental; PMID:2897249, PMID:35347)
- Synechocystis sp. (strain ATCC 27184 / PCC 6803 / Kazusa): argG, Argininosuccinate synthase (P77973; physiological direction left-to-right; experimental; PMID:38478146)
- Acaryochloris marina (strain MBIC 11017): argG, Argininosuccinate synthase (B0CCQ2; by sequence model)
- Acetivibrio thermocellus (strain ATCC 27405 / DSM 1237 / JCM 9322 / NBRC 103400 / NCIMB 10682 / NRRL B-4536 / VPI 7372) (Clostridium thermocellum): argG, Argininosuccinate synthase (A3DBU1; by sequence model)
- Acidiphilium cryptum (strain JF-5): argG, Argininosuccinate synthase (A5FWI5; by sequence model)
- Acidobacterium capsulatum (strain ATCC 51196 / DSM 11244 / BCRC 80197 / JCM 7670 / NBRC 15755 / NCIMB 13165 / 161): argG, Argininosuccinate synthase (C1F510; by sequence model)
- Acidothermus cellulolyticus (strain ATCC 43068 / DSM 8971 / 11B): argG, Argininosuccinate synthase (A0LUB9; by sequence model)
- Acidovorax ebreus (strain TPSY) (Diaphorobacter sp. (strain TPSY)): argG, Argininosuccinate synthase (B9MBJ2; by sequence model)
- Acidovorax sp. (strain JS42): argG, Argininosuccinate synthase (A1W9F9; by sequence model)
- Acinetobacter baumannii (strain ATCC 17978 / DSM 105126 / CIP 53.77 / LMG 1025 / NCDC KC755 / 5377): argG, Argininosuccinate synthase (A3M3K6; by sequence model)
- Actinobacillus succinogenes (strain ATCC 55618 / DSM 22257 / CCUG 43843 / 130Z): argG, Argininosuccinate synthase (A6VN06; by sequence model)
- Aedes aegypti (Yellowfever mosquito) (Culex aegypti): AAEL004701, Argininosuccinate synthase (Q0IFL5; by similarity)
- Aeromonas hydrophila subsp. hydrophila (strain ATCC 7966 / DSM 30187 / BCRC 13018 / CCUG 14551 / JCM 1027 / KCTC 2358 / NCIMB 9240 / NCTC 8049): argG, Argininosuccinate synthase (A0KFV3; by sequence model)
- Aeromonas salmonicida (strain A449): argG, Argininosuccinate synthase (A4SIM5; by sequence model)
- Afipia carboxidovorans (strain ATCC 49405 / DSM 1227 / KCTC 32145 / OM5) (Oligotropha carboxidovorans): argG, Argininosuccinate synthase (B6JAT0; by sequence model)
- Agathobacter rectalis (strain ATCC 33656 / DSM 3377 / JCM 17463 / KCTC 5835 / VPI 0990) (Eubacterium rectale): argG, Argininosuccinate synthase (C4Z9C9; by sequence model)
- Agrobacterium fabrum (strain C58 / ATCC 33970) (Agrobacterium tumefaciens (strain C58)): argG, Argininosuccinate synthase (Q8UC31; by sequence model)
- Alcanivorax borkumensis (strain ATCC 700651 / DSM 11573 / NCIMB 13689 / SK2): argG, Argininosuccinate synthase (Q0VRM5; by sequence model)
- Aliarcobacter butzleri (strain RM4018) (Arcobacter butzleri): argG, Argininosuccinate synthase (A8EUB2; by sequence model)
- Aliivibrio fischeri (strain ATCC 700601 / ES114) (Vibrio fischeri): argG, Argininosuccinate synthase (Q5E2E7; by sequence model)
- Aliivibrio fischeri (strain MJ11) (Vibrio fischeri): argG, Argininosuccinate synthase (B5FBP4; by sequence model)
- Aliivibrio salmonicida (strain LFI1238) (Vibrio salmonicida (strain LFI1238)): argG, Argininosuccinate synthase (B6EMN8; by sequence model)
- Alkalilimnicola ehrlichii (strain ATCC BAA-1101 / DSM 17681 / MLHE-1): argG, Argininosuccinate synthase (Q0AB32; by sequence model)
- Alkaliphilus metalliredigens (strain QYMF): argG, Argininosuccinate synthase (A6TL10; by sequence model)
- Anopheles gambiae (African malaria mosquito): AGAP003015, Argininosuccinate synthase (Q7PR38; by similarity)
- Anoxybacillus flavithermus (strain DSM 21510 / WK1): argG, Argininosuccinate synthase (B7GGR4; by sequence model)
- Aquifex aeolicus (strain VF5): argG, Argininosuccinate synthase (O67213; by sequence model)
- Arabidopsis thaliana (Mouse-ear cress): At4g24830, Argininosuccinate synthase, chloroplastic (Q9SZX3)
- Archaeoglobus fulgidus (strain ATCC 49558 / DSM 4304 / JCM 9628 / NBRC 100126 / VC-16): argG, Argininosuccinate synthase (O28032; by sequence model)
- Aromatoleum aromaticum (strain DSM 19018 / LMG 30748 / EbN1) (Azoarcus sp. (strain EbN1)): argG, Argininosuccinate synthase (Q5P0Z7; by sequence model)
- Arthrobacter sp. (strain FB24): argG, Argininosuccinate synthase (A0JV26; by sequence model)
- Azoarcus olearius: argG, Argininosuccinate synthase (A1K7J8; by sequence model)
- Azorhizobium caulinodans (strain ATCC 43989 / DSM 5975 / JCM 20966 / LMG 6465 / NBRC 14845 / NCIMB 13405 / ORS 571): argG, Argininosuccinate synthase (A8IQ54; by sequence model)
- Azotobacter vinelandii (strain DJ / ATCC BAA-1303): argG, Argininosuccinate synthase (C1DQV2; by sequence model)
- Bacillus anthracis: argG, Argininosuccinate synthase (Q81KV7; by sequence model)
- Bacillus anthracis (strain A0248): argG, Argininosuccinate synthase (C3PB97; by sequence model)
- Bacillus anthracis (strain CDC 684 / NRRL 3495): argG, Argininosuccinate synthase (C3L9T6; by sequence model)
- Bacillus cereus (strain 03BB102): argG, Argininosuccinate synthase (C1EUX9; by sequence model)
- Bacillus cereus (strain AH187): argG, Argininosuccinate synthase (B7HRS7; by sequence model)
- Bacillus cereus (strain AH820): argG, Argininosuccinate synthase (B7JS06; by sequence model)
- Bacillus cereus (strain ATCC 10987 / NRS 248): argG, Argininosuccinate synthase (P61520; by sequence model)
- Bacillus cereus (strain ATCC 14579 / DSM 31 / CCUG 7414 / JCM 2152 / NBRC 15305 / NCIMB 9373 / NCTC 2599 / NRRL B-3711): argG, Argininosuccinate synthase (Q817C6; by sequence model)
- Bacillus cereus (strain B4264): argG, Argininosuccinate synthase (B7H6Y5; by sequence model)
- Bacillus cereus (strain G9842): argG, Argininosuccinate synthase (B7IK29; by sequence model)
- Bacillus cereus (strain Q1): argG, Argininosuccinate synthase (B9J0E1; by sequence model)
- Bacillus cereus (strain ZK / E33L): argG, Argininosuccinate synthase (Q633G4; by sequence model)
- Bacillus cytotoxicus (strain DSM 22905 / CIP 110041 / 391-98 / NVH 391-98): argG, Argininosuccinate synthase (A7GTR5; by sequence model)
- Bacillus licheniformis (strain ATCC 14580 / DSM 13 / JCM 2505 / CCUG 7422 / NBRC 12200 / NCIMB 9375 / NCTC 10341 / NRRL NRS-1264 / Gibson 46): argG, Argininosuccinate synthase (Q65G67; by sequence model)
- Bacillus mycoides (strain KBAB4) (Bacillus weihenstephanensis): argG, Argininosuccinate synthase (A9VKE1; by sequence model)
- Bacillus pumilus (strain SAFR-032): argG, Argininosuccinate synthase (A8FG70; by sequence model)
- Bacillus subtilis (strain 168): argG, Argininosuccinate synthase (O34347; by sequence model)
- Bacillus thuringiensis (strain Al Hakam): argG, Argininosuccinate synthase (A0RJM4; by sequence model)
- Bacillus thuringiensis subsp. konkukian (strain 97-27): argG, Argininosuccinate synthase (Q6HCP7; by sequence model)
- Bacillus velezensis (strain DSM 23117 / BGSC 10A6 / LMG 26770 / FZB42) (Bacillus amyloliquefaciens subsp. plantarum): argG, Argininosuccinate synthase (A7Z7M0; by sequence model)
- Bartonella bacilliformis (strain ATCC 35685 / KC583 / Herrer 020/F12,63): argG, Argininosuccinate synthase (A1UUF5; by sequence model)
- Bartonella tribocorum (strain DSM 28219 / CCUG 45778 / CIP 105476 / IBS 506): argG, Argininosuccinate synthase (A9IL50; by sequence model)
- Bifidobacterium adolescentis (strain ATCC 15703 / DSM 20083 / NCTC 11814 / E194a): argG, Argininosuccinate synthase (A1A1W7; by sequence model)
- Bifidobacterium longum (strain DJO10A): argG, Argininosuccinate synthase (B3DSY7; by sequence model)
- Bifidobacterium longum (strain NCC 2705): argG, Argininosuccinate synthase (Q8G5F2; by sequence model)
- Bifidobacterium longum subsp. infantis (strain ATCC 15697 / DSM 20088 / JCM 1222 / NCTC 11817 / S12): argG, Argininosuccinate synthase (B7GTP0; by sequence model)
- Bordetella bronchiseptica (strain ATCC BAA-588 / NCTC 13252 / RB50) (Alcaligenes bronchisepticus): argG, Argininosuccinate synthase (Q7WKW7; by sequence model)
- Bordetella parapertussis (strain 12822 / ATCC BAA-587 / NCTC 13253): argG, Argininosuccinate synthase (Q7W7H8; by sequence model)
- Bordetella pertussis (strain Tohama I / ATCC BAA-589 / NCTC 13251): argG, Argininosuccinate synthase (Q7VTJ9; by sequence model)
- Bordetella petrii (strain ATCC BAA-461 / DSM 12804 / CCUG 43448 / CIP 107267 / Se-1111R): argG, Argininosuccinate synthase (A9IQ90; by sequence model)
- Bos taurus (Bovine): ASS1, Argininosuccinate synthase (P14568; by similarity)
- Brachyspira hyodysenteriae (strain ATCC 49526 / WA1): argG, Argininosuccinate synthase (C0R1H5; by sequence model)
- Bradyrhizobium diazoefficiens (strain JCM 10833 / BCRC 13528 / IAM 13628 / NBRC 14792 / USDA 110): argG, Argininosuccinate synthase (P59607)
- Bradyrhizobium sp. (strain BTAi1 / ATCC BAA-1182): argG, Argininosuccinate synthase (A5E8P0; by sequence model)
- Bradyrhizobium sp. (strain ORS 278): argG, Argininosuccinate synthase (A4YJX9; by sequence model)
- Brevibacillus brevis (strain 47 / JCM 6285 / NBRC 100599): argG, Argininosuccinate synthase (C0Z6S0; by sequence model)
- Brucella abortus (strain 2308): argG, Argininosuccinate synthase (Q2YPQ8; by sequence model)
- Brucella abortus (strain S19): argG, Argininosuccinate synthase (B2S7X3; by sequence model)
- Brucella abortus biovar 1 (strain 9-941): argG, Argininosuccinate synthase (Q57FU2; by sequence model)
- Brucella anthropi (strain ATCC 49188 / DSM 6882 / CCUG 24695 / JCM 21032 / LMG 3331 / NBRC 15819 / NCTC 12168 / Alc 37) (Ochrobactrum anthropi): argG, Argininosuccinate synthase (A6WV13; by sequence model)
- Brucella canis (strain ATCC 23365 / NCTC 10854 / RM-666): argG, Argininosuccinate synthase (A9M6S7; by sequence model)
- Brucella melitensis biotype 1 (strain ATCC 23456 / CCUG 17765 / NCTC 10094 / 16M): argG, Argininosuccinate synthase (Q8YEK8; by sequence model)
- Brucella melitensis biotype 2 (strain ATCC 23457): argG, Argininosuccinate synthase (C0RGD6; by sequence model)
- Brucella ovis (strain ATCC 25840 / 63/290 / NCTC 10512): argG, Argininosuccinate synthase (A5VN19; by sequence model)
- Brucella suis (strain ATCC 23445 / NCTC 10510): argG, Argininosuccinate synthase (B0CII7; by sequence model)
- Brucella suis biovar 1 (strain 1330): argG, Argininosuccinate synthase (Q8G376; by sequence model)
- Buchnera aphidicola subsp. Acyrthosiphon pisum (strain 5A): argG, Argininosuccinate synthase (B8D8K8; by sequence model)
- Buchnera aphidicola subsp. Acyrthosiphon pisum (strain APS) (Acyrthosiphon pisum symbiotic bacterium): argG, Argininosuccinate synthase (P57158; by sequence model)
- Buchnera aphidicola subsp. Acyrthosiphon pisum (strain Tuc7): argG, Argininosuccinate synthase (B8D6W2; by sequence model)
- Buchnera aphidicola subsp. Baizongia pistaciae (strain Bp): argG, Argininosuccinate synthase (P59412; by sequence model)
- Buchnera aphidicola subsp. Cinara cedri (strain Cc): argG, Argininosuccinate synthase (Q058D6; by sequence model)
- Buchnera aphidicola subsp. Schizaphis graminum (strain Sg): argG, Argininosuccinate synthase (Q8KA60; by sequence model)
- Burkholderia ambifaria (strain ATCC BAA-244 / DSM 16087 / CCUG 44356 / LMG 19182 / AMMD) (Burkholderia cepacia (strain AMMD)): argG, Argininosuccinate synthase (Q0B4C4; by sequence model)
- Burkholderia ambifaria (strain MC40-6): argG, Argininosuccinate synthase (B1Z0E2; by sequence model)
- Burkholderia cenocepacia (strain ATCC BAA-245 / DSM 16553 / LMG 16656 / NCTC 13227 / J2315 / CF5610) (Burkholderia cepacia (strain J2315)): argG, Argininosuccinate synthase (B4EM48; by sequence model)
- Burkholderia cenocepacia (strain HI2424): argG, Argininosuccinate synthase (A0AYH4; by sequence model)
- Burkholderia lata (strain ATCC 17760 / DSM 23089 / LMG 22485 / NCIMB 9086 / R18194 / 383): argG, Argininosuccinate synthase (Q392V6; by sequence model)
- Burkholderia mallei (strain ATCC 23344): argG, Argininosuccinate synthase (Q62EQ4; by sequence model)
- Burkholderia mallei (strain NCTC 10229): argG, Argininosuccinate synthase (A2S7V6; by sequence model)
- Burkholderia mallei (strain NCTC 10247): argG, Argininosuccinate synthase (A3MNB7; by sequence model)
- Burkholderia mallei (strain SAVP1): argG, Argininosuccinate synthase (A1V7X3; by sequence model)
- Burkholderia multivorans (strain ATCC 17616 / 249): argG, Argininosuccinate synthase (P59608)
- Burkholderia orbicola (strain AU 1054): argG, Argininosuccinate synthase (Q1BLH4; by sequence model)
- Burkholderia orbicola (strain MC0-3): argG, Argininosuccinate synthase (B1K5H3; by sequence model)
- Burkholderia pseudomallei (strain 1106a): argG, Argininosuccinate synthase (A3NQI1; by sequence model)
- Burkholderia pseudomallei (strain 1710b): argG, Argininosuccinate synthase (Q3JWY8; by sequence model)
- Burkholderia pseudomallei (strain 668): argG, Argininosuccinate synthase (A3N4T7; by sequence model)
- Burkholderia pseudomallei (strain K96243): argG, Argininosuccinate synthase (Q63U95; by sequence model)
- Burkholderia thailandensis (strain ATCC 700388 / DSM 13276 / CCUG 48851 / CIP 106301 / E264): argG, Argininosuccinate synthase (Q2T1W2; by sequence model)
- Burkholderia vietnamiensis (strain G4 / LMG 22486) (Burkholderia cepacia (strain R1808)): argG, Argininosuccinate synthase (A4JLD9; by sequence model)
- Caldanaerobacter subterraneus subsp. tengcongensis (strain DSM 15242 / JCM 11007 / NBRC 100824 / MB4) (Thermoanaerobacter tengcongensis): argG, Argininosuccinate synthase (Q8R7C2; by sequence model)
- Caldicellulosiruptor bescii (strain ATCC BAA-1888 / DSM 6725 / KCTC 15123 / Z-1320) (Anaerocellum thermophilum): argG, Argininosuccinate synthase (B9MRP5; by sequence model)
- Caldicellulosiruptor saccharolyticus (strain ATCC 43494 / DSM 8903 / Tp8T 6331): argG, Argininosuccinate synthase (A4XKG4; by sequence model)
- Campylobacter concisus (strain 13826): argG, Argininosuccinate synthase (A7ZDF2; by sequence model)
- Campylobacter curvus (strain 525.92): argG, Argininosuccinate synthase (A7GYN4; by sequence model)
- Campylobacter fetus subsp. fetus (strain 82-40): argG, Argininosuccinate synthase (A0RP84; by sequence model)
- Campylobacter hominis (strain ATCC BAA-381 / DSM 21671 / CCUG 45161 / LMG 19568 / NCTC 13146 / CH001A): argG, Argininosuccinate synthase (A7I281; by sequence model)
- Campylobacter jejuni (strain RM1221): argG, Argininosuccinate synthase (Q5HVA9; by sequence model)
- Campylobacter jejuni subsp. doylei (strain ATCC BAA-1458 / RM4099 / 269.97): argG, Argininosuccinate synthase (A7H4E9; by sequence model)
- Campylobacter jejuni subsp. jejuni serotype O:2 (strain ATCC 700819 / NCTC 11168): argG, Argininosuccinate synthase (Q9PHK7; by sequence model)
- Campylobacter jejuni subsp. jejuni serotype O:23/36 (strain 81-176): argG, Argininosuccinate synthase (A1VZ24; by sequence model)
- Campylobacter jejuni subsp. jejuni serotype O:6 (strain 81116 / NCTC 11828): argG, Argininosuccinate synthase (A8FL83; by sequence model)
- Campylobacter lari (strain RM2100 / D67 / ATCC BAA-1060): argG, Argininosuccinate synthase (B9KG97; by sequence model)
- Carboxydothermus hydrogenoformans (strain ATCC BAA-161 / DSM 6008 / Z-2901): argG, Argininosuccinate synthase (Q3A9W5; by sequence model)
- Carsonella ruddii (strain PV): argG, Argininosuccinate synthase (Q05FN6; by sequence model)
- Caulobacter sp. (strain K31): argG, Argininosuccinate synthase (B0T3Z9; by sequence model)
- Caulobacter vibrioides (strain ATCC 19089 / CIP 103742 / CB 15) (Caulobacter crescentus): argG, Argininosuccinate synthase (Q9ABU1; by sequence model)
- Caulobacter vibrioides (strain NA1000 / CB15N) (Caulobacter crescentus): argG, Argininosuccinate synthase (B8GXL9; by sequence model)
- Cereibacter sphaeroides (strain ATCC 17023 / DSM 158 / JCM 6121 / CCUG 31486 / LMG 2827 / NBRC 12203 / NCIMB 8253 / ATH 2.4.1.) (Rhodobacter sphaeroides): argG, Argininosuccinate synthase (Q3IYJ1; by sequence model)
- Cereibacter sphaeroides (strain ATCC 17025 / ATH 2.4.3) (Rhodobacter sphaeroides): argG, Argininosuccinate synthase (A4WVX3; by sequence model)
- Cereibacter sphaeroides (strain ATCC 17029 / ATH 2.4.9) (Rhodobacter sphaeroides): argG, Argininosuccinate synthase (A3PNQ9; by sequence model)
- Cereibacter sphaeroides (strain KD131 / KCTC 12085) (Rhodobacter sphaeroides): argG, Argininosuccinate synthase (B9KPT5; by sequence model)
- Chelativorans sp. (strain BNC1): argG, Argininosuccinate synthase (Q11D10; by sequence model)
- Chlorobaculum parvum (strain DSM 263 / NCIMB 8327) (Chlorobium vibrioforme subsp. thiosulfatophilum): argG, Argininosuccinate synthase (B3QN91; by sequence model)
- Chlorobaculum tepidum (strain ATCC 49652 / DSM 12025 / NBRC 103806 / TLS) (Chlorobium tepidum): argG, Argininosuccinate synthase (Q8KDE0; by sequence model)
- Chlorobium chlorochromatii (strain CaD3): argG, Argininosuccinate synthase (Q3ASI2; by sequence model)
- Chlorobium limicola (strain DSM 245 / NBRC 103803 / 6330): argG, Argininosuccinate synthase (B3ECP2; by sequence model)
- Chlorobium luteolum (strain DSM 273 / BCRC 81028 / 2530) (Pelodictyon luteolum): argG, Argininosuccinate synthase (Q3B425; by sequence model)
- Chlorobium phaeobacteroides (strain BS1): argG, Argininosuccinate synthase (B3EJ62; by sequence model)
- Chlorobium phaeobacteroides (strain DSM 266 / SMG 266 / 2430): argG, Argininosuccinate synthase (A1BG29; by sequence model)
- Chlorobium phaeovibrioides (strain DSM 265 / 1930) (Prosthecochloris vibrioformis (strain DSM 265)): argG, Argininosuccinate synthase (A4SEI8; by sequence model)
- Chromobacterium violaceum (strain ATCC 12472 / DSM 30191 / JCM 1249 / CCUG 213 / NBRC 12614 / NCIMB 9131 / NCTC 9757 / MK): argG, Argininosuccinate synthase (Q7NWJ5; by sequence model)
- Chromohalobacter israelensis (strain ATCC BAA-138 / DSM 3043 / CIP 106854 / NCIMB 13768 / 1H11) (Chromohalobacter salexigens): argG, Argininosuccinate synthase (Q1QVN0; by sequence model)
- Citrifermentans bemidjiense (strain ATCC BAA-1014 / DSM 16622 / JCM 12645 / Bem) (Geobacter bemidjiensis): argG, Argininosuccinate synthase (B5ED13; by sequence model)
- Citrobacter koseri (strain ATCC BAA-895 / CDC 4225-83 / SGSC4696): argG, Argininosuccinate synthase (A8AQ63; by sequence model)
- Clavibacter michiganensis subsp. michiganensis (strain NCPPB 382): argG, Argininosuccinate synthase (A5CSJ0; by sequence model)
- Clavibacter sepedonicus (Clavibacter michiganensis subsp. sepedonicus): argG, Argininosuccinate synthase (B0RHD5; by sequence model)
- Clostridioides difficile (strain 630) (Peptoclostridium difficile): argG, Argininosuccinate synthase (Q186Z6; by sequence model)
- Clostridium acetobutylicum (strain ATCC 824 / DSM 792 / JCM 1419 / IAM 19013 / LMG 5710 / NBRC 13948 / NRRL B-527 / VKM B-1787 / 2291 / W): argG, Argininosuccinate synthase (Q97KE6; by sequence model)
- Clostridium beijerinckii (strain ATCC 51743 / NCIMB 8052) (Clostridium acetobutylicum): argG, Argininosuccinate synthase (A6M1Z4; by sequence model)
- Clostridium botulinum (strain 657 / Type Ba4): argG, Argininosuccinate synthase (C3L1U3; by sequence model)
- Clostridium botulinum (strain ATCC 19397 / Type A): argG, Argininosuccinate synthase (A7FWU6; by sequence model)
- Clostridium botulinum (strain Alaska E43 / Type E3): argG, Argininosuccinate synthase (B2UYI0; by sequence model)
- Clostridium botulinum (strain Eklund 17B / Type B): argG, Argininosuccinate synthase (B2TQ23; by sequence model)
- Clostridium botulinum (strain Hall / ATCC 3502 / NCTC 13319 / Type A): argG, Argininosuccinate synthase (A5I5A4; by sequence model)
- Clostridium botulinum (strain Kyoto / Type A2): argG, Argininosuccinate synthase (C1FU68; by sequence model)
- Clostridium botulinum (strain Langeland / NCTC 10281 / Type F): argG, Argininosuccinate synthase (A7GGQ9; by sequence model)
- Clostridium botulinum (strain Loch Maree / Type A3): argG, Argininosuccinate synthase (B1KXY1; by sequence model)
- Clostridium botulinum (strain Okra / Type B1): argG, Argininosuccinate synthase (B1IK08; by sequence model)
- Clostridium kluyveri (strain ATCC 8527 / DSM 555 / NBRC 12016 / NCIMB 10680 / K1): argG, Argininosuccinate synthase (A5N6U2; by sequence model)
- Clostridium kluyveri (strain NBRC 12016): argG, Argininosuccinate synthase (B9E0B1; by sequence model)
- Clostridium novyi (strain NT): argG, Argininosuccinate synthase (A0Q1Z2; by sequence model)
- Clostridium perfringens (strain 13 / Type A): argG, Argininosuccinate synthase (Q8XMJ7; by sequence model)
- Clostridium perfringens (strain ATCC 13124 / DSM 756 / JCM 1290 / NCIMB 6125 / NCTC 8237 / Type A): argG, Argininosuccinate synthase (Q0TTA5; by sequence model)
- Clostridium tetani (strain Massachusetts / E88): argG, Argininosuccinate synthase (P59602; by sequence model)
- Colwellia psychrerythraea (strain 34H / ATCC BAA-681) (Vibrio psychroerythus): argG, Argininosuccinate synthase (Q489P3; by sequence model)
- Corynebacterium diphtheriae (strain ATCC 700971 / NCTC 13129 / Biotype gravis): argG, Argininosuccinate synthase (P61521; by sequence model)
- Corynebacterium efficiens (strain DSM 44549 / YS-314 / AJ 12310 / JCM 11189 / NBRC 100395): argG, Argininosuccinate synthase (Q8FTM9; by sequence model)
- Corynebacterium glutamicum (strain ATCC 13032 / DSM 20300 / JCM 1318 / BCRC 11384 / CCUG 27702 / LMG 3730 / NBRC 12168 / NCIMB 10025 / NRRL B-2784 / 534): argG, Argininosuccinate synthase (O85176; by sequence model)
- Corynebacterium glutamicum (strain R): argG, Argininosuccinate synthase (A4QDZ4; by sequence model)
- Corynebacterium jeikeium (strain K411): argG, Argininosuccinate synthase (Q4JVZ8; by sequence model)
- Corynebacterium kroppenstedtii (strain DSM 44385 / JCM 11950 / CIP 105744 / CCUG 35717): argG, Argininosuccinate synthase (C4LIE1; by sequence model)
- Corynebacterium urealyticum (strain ATCC 43042 / DSM 7109): argG, Argininosuccinate synthase (B1VH30; by sequence model)
- Crocosphaera subtropica (strain ATCC 51142 / BH68) (Cyanothece sp. (strain ATCC 51142)): argG, Argininosuccinate synthase (B1WTK3; by sequence model)
- Cronobacter sakazakii (strain ATCC BAA-894) (Enterobacter sakazakii): argG, Argininosuccinate synthase (A7ML85; by sequence model)
- Cyanothece sp. (strain PCC 7425 / ATCC 29141): argG, Argininosuccinate synthase (B8HSA9; by sequence model)
- Danio rerio (Zebrafish) (Brachydanio rerio): ass1, Argininosuccinate synthase (Q66I24; by similarity)
- Dechloromonas aromatica (strain RCB): argG, Argininosuccinate synthase (Q47BM0; by sequence model)
- Dehalococcoides mccartyi (strain ATCC BAA-2100 / JCM 16839 / KCTC 5957 / BAV1): argG, Argininosuccinate synthase (A5FQ73; by sequence model)
- Dehalococcoides mccartyi (strain ATCC BAA-2266 / KCTC 15142 / 195) (Dehalococcoides ethenogenes (strain 195)): argG, Argininosuccinate synthase (Q3Z727; by sequence model)
- Dehalococcoides mccartyi (strain CBDB1): argG, Argininosuccinate synthase (Q3ZYG0; by sequence model)
- Deinococcus deserti (strain DSM 17065 / CIP 109153 / LMG 22923 / VCD115): argG, Argininosuccinate synthase (C1CXR6; by sequence model)
- Deinococcus geothermalis (strain DSM 11300 / CIP 105573 / AG-3a): argG, Argininosuccinate synthase (Q1IWM3; by sequence model)
- Deinococcus radiodurans (strain ATCC 13939 / DSM 20539 / JCM 16871 / CCUG 27074 / LMG 4051 / NBRC 15346 / NCIMB 9279 / VKM B-1422 / R1): argG, Argininosuccinate synthase (Q9RWJ4; by sequence model)
- Delftia acidovorans (strain DSM 14801 / SPH-1): argG, Argininosuccinate synthase (A9BM60; by sequence model)
- Desulfatibacillum aliphaticivorans: argG, Argininosuccinate synthase (B8FH30; by sequence model)
- Desulfitobacterium hafniense (strain DSM 10664 / DCB-2): argG, Argininosuccinate synthase (B8FWX2; by sequence model)
- Desulfitobacterium hafniense (strain Y51): argG, Argininosuccinate synthase (Q24ZG8; by sequence model)
- Desulforamulus reducens (strain ATCC BAA-1160 / DSM 100696 / MI-1) (Desulfotomaculum reducens): argG, Argininosuccinate synthase (A4J173; by sequence model)
- Desulfotalea psychrophila (strain LSv54 / DSM 12343): argG, Argininosuccinate synthase (Q6AR59; by sequence model)
- Dickeya chrysanthemi (Pectobacterium chrysanthemi) (Erwinia chrysanthemi): argG, Argininosuccinate synthase (P0C1A0)
- Dickeya dadantii (strain 3937) (Erwinia chrysanthemi (strain 3937)): argG, Argininosuccinate synthase (P0C1A1; by sequence model)
- Dictyoglomus thermophilum (strain ATCC 35947 / DSM 3960 / H-6-12): argG, Argininosuccinate synthase (B5YAL9; by sequence model)
- Dictyoglomus turgidum (strain DSM 6724 / Z-1310): argG, Argininosuccinate synthase (B8E0N9; by sequence model)
- Dinoroseobacter shibae (strain DSM 16493 / NCIMB 14021 / DFL 12): argG, Argininosuccinate synthase (A8LPE0; by sequence model)
- Drosophila melanogaster (Fruit fly): Ass, Argininosuccinate synthase (O97069; by similarity)
- Ectopseudomonas mendocina (strain ymp) (Pseudomonas mendocina): argG, Argininosuccinate synthase (A4XS43; by sequence model)
- Edwardsiella ictaluri (strain 93-146): argG, Argininosuccinate synthase (C5BC58; by sequence model)
- Ehrlichia canis (strain Jake): argG, Argininosuccinate synthase (Q3YS95; by sequence model)
- Ehrlichia chaffeensis (strain ATCC CRL-10679 / Arkansas): argG, Argininosuccinate synthase (Q2GGE6; by sequence model)
- Ehrlichia ruminantium (strain Gardel): argG, Argininosuccinate synthase (Q5FH27; by sequence model)
